MNXR176307: RXN-12201.c

Reaction: ATP (MNXM3) + a maltodextrin (MNXM727738) + H2O (WATER) = 6-Phosphogluco-Maltodextrins (MNXM726188) + AMP (MNXM728294) + phosphate (MNXM9)
Not balanced or not checked.
Compounds:
- ATP (MNXM3; chebi:30616), C10H12N5O13P3, charge -4, SMILES NC1=NC=NC2=C1N=CN2[C@@H]1O[C@H](COP(=O)([O-])OP(=O)([O-])OP(=O)([O-])[O-])[C@@H](O)[C@H]1O
- a maltodextrin (MNXM727738; metacycM:Maltodextrins), C18H31O16*, charge 0, SMILES [*]O[C@H]1[C@H](O)[C@@H](O)[C@@H](O[C@H]2[C@H](O)[C@@H](O)[C@@H](O[C@H]3[C@H](O)[C@@H](O)C(O)O[C@@H]3CO)O[C@@H]2CO)O[C@@H]1CO
- H2O (WATER; mnx:WATER), H2O, charge 0, SMILES [H]O[H]
- 6-Phosphogluco-Maltodextrins (MNXM726188; seedM:cpd22191), C18H28O15*4, charge 0, SMILES [*]OC[C@H]1O[C@H](O[C@H]2[C@H](O)[C@@H](O)[C@@H](O[C@H]3[C@H](O)[C@@H](O)C(O)O[C@@H]3CO[*])O[C@@H]2CO[*])[C@H](O)[C@@H](O)[C@@H]1[*]
- AMP (MNXM728294; chebi:456215), C10H12N5O7P, charge -2, SMILES NC1=NC=NC2=C1N=CN2[C@@H]1O[C@H](COP(=O)([O-])[O-])[C@@H](O)[C@H]1O
- phosphate (MNXM9; chebi:43474), HO4P, charge -2, SMILES [H]OP(=O)([O-])[O-]
EC numbers: 2.7.9.4 (alpha-glucan, water dikinase)

The same reaction in each source database:
- ModelSEED rxn22520 (RXN-12201.c): H2O + ATP + Maltodextrins = Phosphate + AMP + 6-Phosphogluco-Maltodextrins
- ModelSEED rxn22521 (RXN-12201.d): H2O + ATP + Maltodextrins = Phosphate + AMP + 6-Phosphogluco-Maltodextrins
